Pathway figure: l-Fucose and its de novo biosynthesis involving GFS
Paper: Kinetic Dissection
of the Reaction of Human GDP-l-Fucose Synthase. Denis Smyshliaev, et al. ACS Catal. 2025 Jul 29;15(16). PMC12362431, F1

Caption: l-Fucose and its de novo biosynthesis involving GFS. (a) Biosynthetic pathway from GDP-d-mannose (2) by GMD and GFS. (b) Proposed mechanism of GFS based on studies of the enzyme from
